metylperon
Mus musculus, Comparative Toxicogenomics Database, MeSH C008522

Effects on cell and tissue processes:
- metylperon promotes the reaction [INS protein results in increased establishment of protein localization to plasma membrane], in 3T3-L1 Cells (PMID 30591588)
- metylperon promotes the reaction [[INS protein results in increased establishment of protein localization to plasma membrane] which affects the localization of SLC2A4 protein], in 3T3-L1 Cells (PMID 30591588)
